PIK3C3 (Homo sapiens): relations recorded in Recon X
The pairs below are inferred automatically from reactions and complexes. Any citations are for those, not for the pair itself.

PIK3C3 catalyses a step that follows the step catalysed by CDIPT [PMID 2425833, 7624799, 7628435, 7713498, 8110188, 8246984 and 12 more]; MTMR3 [PMID 7556092, 9043658, 9211928, 10358929, 11493657]; PIK3C2A [PMID 9043658, 9211928, 10358929, 11493657]; PIK3C2B [PMID 9043658, 9211928, 10358929, 11493657]; PIK3C2G [PMID 9043658, 9211928, 10358929, 11493657]; PIK3CA [PMID 9043658, 9211928, 10358929, 11493657]; PIK3CG [PMID 9043658, 9211928, 10358929, 11493657]; PIP4K2A [PMID 1374684, 1381348, 2466336, 2833705, 7543144, 7624799 and 124 more]; PIP4K2B [PMID 1374684, 1381348, 2466336, 2833705, 7543144, 7624799 and 124 more]; PIP4K2C [PMID 1374684, 1381348, 2466336, 2833705, 7543144, 7624799 and 124 more]; PIP5K1A [PMID 1374684, 1381348, 2466336, 2833705, 7543144, 7624799 and 133 more]; PIP5K1B [PMID 1374684, 1381348, 2466336, 2833705, 7543144, 7624799 and 133 more]; PIP5K1C [PMID 1374684, 1381348, 2466336, 2833705, 7543144, 7624799 and 133 more]; PLD2 [PMID 3135804, 7624799, 7628435, 7713498, 8246984, 9113989 and 3 more].
PIK3C3 catalyses a step that precedes the step catalysed by HCST [PMID 9043658, 9211928, 10358929, 11493657]; MTMR3 [PMID 7556092, 9043658, 9211928, 10358929, 11493657]; PI4K2A [PMID 7624799, 7628435, 7713498, 8246984, 9043658, 9113989 and 7 more]; PI4KB [PMID 7624799, 7628435, 7713498, 8246984, 9043658, 9113989 and 7 more]; PIK3C2A [PMID 9043658, 9211928, 10358929, 11493657]; PIK3C2B [PMID 9043658, 9211928, 10358929, 11493657]; PIK3C2G [PMID 9043658, 9211928, 10358929, 11493657]; PIK3CA [PMID 9043658, 9211928, 10358929, 11493657]; PIK3CB [PMID 9043658, 9211928, 10358929, 11493657]; PIK3CD [PMID 9043658, 9211928, 10358929, 11493657]; PIK3CG [PMID 9043658, 9211928, 10358929, 11493657]; PIK3R1 [PMID 9043658, 9211928, 10358929, 11493657]; PIK3R2 [PMID 9043658, 9211928, 10358929, 11493657]; PIK3R3 [PMID 9043658, 9211928, 10358929, 11493657]; PIK3R5 [PMID 9043658, 9211928, 10358929, 11493657]; PIP4K2A [PMID 2538472, 7624799, 7628435, 7713498, 8246984, 9043658 and 9 more]; PIP4K2B [PMID 7624799, 7628435, 7713498, 8246984, 9043658, 9113989 and 7 more]; PIP4K2C [PMID 7624799, 7628435, 7713498, 8246984, 9043658, 9113989 and 7 more]; PIP5K1A [PMID 7624799, 7628435, 7713498, 8246984, 9043658, 9113989 and 8 more]; PIP5K1B [PMID 7624799, 7628435, 7713498, 8246984, 9043658, 9113989 and 8 more]; PIP5K1C [PMID 7624799, 7628435, 7713498, 8246984, 9043658, 9113989 and 8 more].
PIK3C3 controls consumption of 1-phosphatidyl-1D-myo-inositol 3,5-bisphosphate(5-) [PMID 9043658, 9211928, 10358929, 11493657]; 1-phosphatidyl-1D-myo-inositol 5-phosphate(3-) [PMID 9043658, 9211928, 10358929, 11493657]; 1-phosphatidyl-1D-myo-inositol(1-) [PMID 7624799, 7628435, 7713498, 8246984, 8999962, 9113989 and 17 more].
PIK3C3 controls production of 1-phosphatidyl-1D-myo-inositol 3,5-bisphosphate(5-) [PMID 9043658, 9211928, 10358929, 11493657]; 1-phosphatidyl-1D-myo-inositol 3-phosphate(3-) [PMID 7624799, 7628435, 7713498, 8246984, 8999962, 9113989 and 10 more]; 1-phosphatidyl-1D-myo-inositol 5-phosphate(3-) [PMID 9043658, 9211928, 10358929, 11493657].